JUNB: innate immunity interactions
Curated in InnateDB. Organism: Homo sapiens.

- BATF2 physically associates with JUNB (physical association). coimmunoprecipitation, epithelial cell, embryonic kidney cell line, PMID 21988832